EC 2.5.1.61: hydroxymethylbilane synthase

Other names: (4-[2-carboxyethyl]-3-[carboxymethyl]pyrrol-2-yl)methyltransferase (hydrolyzing); HMB-synthase; porphobilinogen deaminase; pre-uroporphyrinogen synthase; uroporphyrinogen I synthase; uroporphyrinogen I synthetase; uroporphyrinogen synthase; uroporphyrinogen synthetase
Class: Transferases (EC 2.-.-.-) > Transferring alkyl or aryl groups, other than methyl groups (EC 2.5.-.-) > Transferring alkyl or aryl groups, other than methyl groups (EC 2.5.1.-)
Reaction catalysed:
- 4 porphobilinogen + H2O = hydroxymethylbilane + 4 NH4(+)
Rhea reactions: 4 porphobilinogen + H2O = hydroxymethylbilane + 4 NH4(+) (RHEA:13185)
Comments:
- The enzyme works by stepwise addition of pyrrolylmethyl groups until a hexapyrrole is present at the active center.
- The terminal tetrapyrrole is then hydrolyzed to yield the product, leaving a cysteine-bound dipyrrole on which assembly continues.
- In the presence of a second enzyme, EC 4.2.1.75, which is often called cosynthase, the product is cyclized to form uroporphyrinogen III.
- If EC 4.2.1.75 is absent, the hydroxymethylbilane cyclizes spontaneously to form uroporphyrinogen I.
- Formerly EC 4.3.1.8.
Cofactors recorded on its proteins: dipyrromethane (474)
Pathways recorded on its proteins:
- Porphyrin-containing compound metabolism; protoporphyrin-IX biosynthesis; coproporphyrinogen-III from 5-aminolevulinate (476)
- Porphyrin-containing compound metabolism; chlorophyll biosynthesis (39)

Swiss-Prot proteins (477 in 475 organisms):
- Acetivibrio thermocellus (strain ATCC 27405 / DSM 1237 / JCM 9322 / NBRC 103400 / NCIMB 10682 / NRRL B-4536 / VPI 7372) (Clostridium thermocellum): hemC (A3DIF0)
- Acidithiobacillus ferrooxidans (strain ATCC 23270 / DSM 14882 / CIP 104768 / NCIMB 8455) (Ferrobacillus ferrooxidans (strain ATCC 23270)): hemC (B7JBH8)
- Acidithiobacillus ferrooxidans (strain ATCC 53993 / BNL-5-31) (Leptospirillum ferrooxidans (ATCC 53993)): hemC (B5ERN6)
- Acidothermus cellulolyticus (strain ATCC 43068 / DSM 8971 / 11B): hemC (A0LRF1)
- Acinetobacter baylyi (strain ATCC 33305 / BD413 / ADP1): hemC (Q6FFA9)
- Actinobacillus succinogenes (strain ATCC 55618 / DSM 22257 / CCUG 43843 / 130Z): hemC (A6VL87)
- Aeropyrum pernix (strain ATCC 700893 / DSM 11879 / JCM 9820 / NBRC 100138 / K1): hemC (Q9Y9J0)
- Agrobacterium fabrum (strain C58 / ATCC 33970) (Agrobacterium tumefaciens (strain C58)): hemC (Q8UC46)
- Albidiferax ferrireducens (strain ATCC BAA-621 / DSM 15236 / T118) (Rhodoferax ferrireducens): hemC (Q21XQ9)
- Alcanivorax borkumensis (strain ATCC 700651 / DSM 11573 / NCIMB 13689 / SK2): hemC (Q0VM28)
- Aliarcobacter butzleri (strain RM4018) (Arcobacter butzleri): hemC (A8ERI4)
- Aliivibrio fischeri (strain ATCC 700601 / ES114) (Vibrio fischeri): hemC (Q5E8T5)
- Aliivibrio fischeri (strain MJ11) (Vibrio fischeri): hemC (B5FF97)
- Aliivibrio salmonicida (strain LFI1238) (Vibrio salmonicida (strain LFI1238)): hemC (B6EPK1)
- Alkalilimnicola ehrlichii (strain ATCC BAA-1101 / DSM 17681 / MLHE-1): hemC (Q0A577)
- Alkaliphilus metalliredigens (strain QYMF): hemC (A6TJD5)
- Alkaliphilus oremlandii (strain OhILAs) (Clostridium oremlandii (strain OhILAs)): hemC (A8MGE4)
- Aquifex aeolicus (strain VF5): hemC (O66621)
- Arabidopsis thaliana (Mouse-ear cress): HEMC (Q43316)
- Archaeoglobus fulgidus (strain ATCC 49558 / DSM 4304 / JCM 9628 / NBRC 100126 / VC-16): hemC (O29026)
- Bacillus anthracis: hemC (Q81LC7)
- Bacillus anthracis (strain A0248): hemC (C3P9E9)
- Bacillus anthracis (strain CDC 684 / NRRL 3495): hemC (C3L6Z5)
- Bacillus cereus (strain 03BB102): hemC (C1ETR0)
- Bacillus cereus (strain AH187): hemC (B7HQM4)
- Bacillus cereus (strain AH820): hemC (B7JQ57)
- Bacillus cereus (strain ATCC 10987 / NRS 248): hemC (Q72ZW2)
- Bacillus cereus (strain ATCC 14579 / DSM 31 / CCUG 7414 / JCM 2152 / NBRC 15305 / NCIMB 9373 / NCTC 2599 / NRRL B-3711): hemC (Q817R0)
- Bacillus cereus (strain B4264): hemC (B7HE96)
- Bacillus cereus (strain G9842): hemC (B7IIX5)
- Bacillus cereus (strain Q1): hemC (B9IZ39)
- Bacillus cereus (strain ZK / E33L): hemC (Q633Y0)
- Bacillus cytotoxicus (strain DSM 22905 / CIP 110041 / 391-98 / NVH 391-98): hemC (A7GTE5)
- Bacillus licheniformis (strain ATCC 14580 / DSM 13 / JCM 2505 / CCUG 7422 / NBRC 12200 / NCIMB 9375 / NCTC 10341 / NRRL NRS-1264 / Gibson 46): hemC (Q65GK1)
- Bacillus mycoides (strain KBAB4) (Bacillus weihenstephanensis): hemC (A9VIT8)
- Bacillus pumilus (strain SAFR-032): hemC (A8FFV2)
- Bacillus subtilis (strain 168): hemC (P16616)
- Bacillus thuringiensis (strain Al Hakam): hemC (A0RJ81)
- Bacillus thuringiensis subsp. konkukian (strain 97-27): hemC (Q6HD62)
- Bacillus velezensis (strain DSM 23117 / BGSC 10A6 / LMG 26770 / FZB42) (Bacillus amyloliquefaciens subsp. plantarum): hemC (A7Z7A5)
- Baumannia cicadellinicola subsp. Homalodisca coagulata: hemC (Q1LU25)
- Blochmanniella floridana: hemC (Q7VRM4)
- Blochmanniella pennsylvanica (strain BPEN): hemC (Q491Z6)
- Bordetella bronchiseptica (strain ATCC BAA-588 / NCTC 13252 / RB50) (Alcaligenes bronchisepticus): hemC (Q7WKM1)
- Bordetella parapertussis (strain 12822 / ATCC BAA-587 / NCTC 13253): hemC (Q7W785)
- Bordetella pertussis (strain Tohama I / ATCC BAA-589 / NCTC 13251): hemC (Q7VVU9)
- Bordetella petrii (strain ATCC BAA-461 / DSM 12804 / CCUG 43448 / CIP 107267 / Se-1111R): hemC (A9IKF3)
- Bos taurus (Bovine): HMBS (Q2KIN5)
- Brevibacillus brevis (strain 47 / JCM 6285 / NBRC 100599): hemC (C0ZAH1)
- Brucella abortus (strain 2308): hemC (Q2YLM5)
- Brucella abortus (strain S19): hemC (B2S842)
- Brucella abortus biovar 1 (strain 9-941): hemC (Q57B08)
- Brucella anthropi (strain ATCC 49188 / DSM 6882 / CCUG 24695 / JCM 21032 / LMG 3331 / NBRC 15819 / NCTC 12168 / Alc 37) (Ochrobactrum anthropi): hemC (A6WXJ2)
- Brucella canis (strain ATCC 23365 / NCTC 10854 / RM-666): hemC (A9M8M2)
- Brucella melitensis biotype 1 (strain ATCC 23456 / CCUG 17765 / NCTC 10094 / 16M): hemC (Q8YJB0)
- Brucella melitensis biotype 2 (strain ATCC 23457): hemC (C0RFD1)
- Brucella ovis (strain ATCC 25840 / 63/290 / NCTC 10512): hemC (A5VSL5)
- Brucella suis (strain ATCC 23445 / NCTC 10510): hemC (B0CID9)
- Brucella suis biovar 1 (strain 1330): hemC (Q8FYI6)
- Buchnera aphidicola subsp. Acyrthosiphon pisum (strain 5A): hemC (B8D8F3)
- Buchnera aphidicola subsp. Acyrthosiphon pisum (strain APS) (Acyrthosiphon pisum symbiotic bacterium): hemC (P57651)
- Buchnera aphidicola subsp. Acyrthosiphon pisum (strain Tuc7): hemC (B8D8B0)
- Burkholderia ambifaria (strain ATCC BAA-244 / DSM 16087 / CCUG 44356 / LMG 19182 / AMMD) (Burkholderia cepacia (strain AMMD)): hemC (Q0BCU9)
- Burkholderia cenocepacia (strain ATCC BAA-245 / DSM 16553 / LMG 16656 / NCTC 13227 / J2315 / CF5610) (Burkholderia cepacia (strain J2315)): hemC (B4E8C4)
- Burkholderia mallei (strain ATCC 23344): hemC (Q62LC0)
- Burkholderia mallei (strain NCTC 10229): hemC (A2SAH5)
- Burkholderia mallei (strain NCTC 10247): hemC (A3MLK5)
- Burkholderia mallei (strain SAVP1): hemC (A1V5U0)
- Burkholderia orbicola (strain MC0-3): hemC (B1JWR0)
- Burkholderia pseudomallei (strain 1106a): hemC (A3NSN6)
- Burkholderia pseudomallei (strain 1710b): hemC (Q3JUW3)
- Burkholderia pseudomallei (strain 668): hemC (A3N700)
- Burkholderia pseudomallei (strain K96243): hemC (Q63W73)
- Burkholderia thailandensis (strain ATCC 700388 / DSM 13276 / CCUG 48851 / CIP 106301 / E264): hemC (Q2T071)
- Burkholderia vietnamiensis (strain G4 / LMG 22486) (Burkholderia cepacia (strain R1808)): hemC (A4JGV4)
- Caldicellulosiruptor saccharolyticus (strain ATCC 43494 / DSM 8903 / Tp8T 6331): hemC (A4XK06)
- Caldivirga maquilingensis (strain ATCC 700844 / DSM 13496 / JCM 10307 / IC-167): hemC (A8MDU3)
- Campylobacter concisus (strain 13826): hemC (A7ZD37)
- Campylobacter curvus (strain 525.92): hemC (A7GYU4)
- Campylobacter fetus subsp. fetus (strain 82-40): hemC (A0RNT3)
- Campylobacter hominis (strain ATCC BAA-381 / DSM 21671 / CCUG 45161 / LMG 19568 / NCTC 13146 / CH001A): hemC (A7I1S0)
- Campylobacter jejuni (strain RM1221): hemC (Q5HVM1)
- Campylobacter jejuni subsp. doylei (strain ATCC BAA-1458 / RM4099 / 269.97): hemC (A7H4J7)
- Campylobacter jejuni subsp. jejuni serotype O:2 (strain ATCC 700819 / NCTC 11168): hemC (Q9PHW9)
- Campylobacter jejuni subsp. jejuni serotype O:23/36 (strain 81-176): hemC (A1VYQ4)
- Campylobacter jejuni subsp. jejuni serotype O:6 (strain 81116 / NCTC 11828): hemC (A8FKW8)
- Campylobacter lari (strain RM2100 / D67 / ATCC BAA-1060): hemC (B9KGA9)
- Candida albicans (strain SC5314 / ATCC MYA-2876) (Yeast): HEM3 (O94048)
- Candida glabrata (strain ATCC 2001 / BCRC 20586 / JCM 3761 / NBRC 0622 / NRRL Y-65 / CBS 138) (Yeast) (Nakaseomyces glabratus): HEM3 (Q6FNR4)
- Carboxydothermus hydrogenoformans (strain ATCC BAA-161 / DSM 6008 / Z-2901): hemC (Q3ACT3)
- Caulobacter sp. (strain K31): hemC (B0T287)
- Caulobacter vibrioides (strain ATCC 19089 / CIP 103742 / CB 15) (Caulobacter crescentus): hemC (Q9ABZ8)
- Caulobacter vibrioides (strain NA1000 / CB15N) (Caulobacter crescentus): hemC (B8GXG1)
- Chlamydia muridarum (strain MoPn / Nigg): hemC (Q9PK95)
- Chlamydia pneumoniae (Chlamydophila pneumoniae): hemC (Q9Z9C9)
- Chlamydia trachomatis serovar D (strain ATCC VR-885 / DSM 19411 / UW-3/Cx): hemC (O84301)
- Chlorobaculum parvum (strain DSM 263 / NCIMB 8327) (Chlorobium vibrioforme subsp. thiosulfatophilum): hemC (P28464)
- Chlorobaculum tepidum (strain ATCC 49652 / DSM 12025 / NBRC 103806 / TLS) (Chlorobium tepidum): hemC (Q8KCJ4)
- Chlorobium chlorochromatii (strain CaD3): hemC (Q3AQF5)
- Chlorobium limicola (strain DSM 245 / NBRC 103803 / 6330): hemC (B3EIN1)
- Chlorobium luteolum (strain DSM 273 / BCRC 81028 / 2530) (Pelodictyon luteolum): hemC (Q3B2Z5)
- Chlorobium phaeobacteroides (strain BS1): hemC (B3EPK0)
- Chlorobium phaeobacteroides (strain DSM 266 / SMG 266 / 2430): hemC (A1BHD6)
- Chlorobium phaeovibrioides (strain DSM 265 / 1930) (Prosthecochloris vibrioformis (strain DSM 265)): hemC (A4SFJ8)
- Chloroherpeton thalassium (strain ATCC 35110 / GB-78): hemC (B3QWI1)
- Chromobacterium violaceum (strain ATCC 12472 / DSM 30191 / JCM 1249 / CCUG 213 / NBRC 12614 / NCIMB 9131 / NCTC 9757 / MK): hemC (Q7P207)
- Citrifermentans bemidjiense (strain ATCC BAA-1014 / DSM 16622 / JCM 12645 / Bem) (Geobacter bemidjiensis): hemC (B5EBG8)
- Clostridioides difficile (strain 630) (Peptoclostridium difficile): hemC (Q180R9)
- Clostridium acetobutylicum (strain ATCC 824 / DSM 792 / JCM 1419 / IAM 19013 / LMG 5710 / NBRC 13948 / NRRL B-527 / VKM B-1787 / 2291 / W): hemC (Q97MU4)
- Clostridium beijerinckii (strain ATCC 51743 / NCIMB 8052) (Clostridium acetobutylicum): hemC (A6LSY5)
- Clostridium botulinum (strain 657 / Type Ba4): hemC (C3L2Z3)
- Clostridium botulinum (strain ATCC 19397 / Type A): hemC (A7FSG8)
- Clostridium botulinum (strain Alaska E43 / Type E3): hemC (B2UXC4)
- Clostridium botulinum (strain Eklund 17B / Type B): hemC (B2TPD7)
- Clostridium botulinum (strain Hall / ATCC 3502 / NCTC 13319 / Type A): hemC (A5I0B2)
- Clostridium botulinum (strain Kyoto / Type A2): hemC (C1FVB9)
- Clostridium botulinum (strain Langeland / NCTC 10281 / Type F): hemC (A7GBW3)
- Clostridium botulinum (strain Loch Maree / Type A3): hemC (B1KY15)
- Clostridium botulinum (strain Okra / Type B1): hemC (B1IHD1)
- Clostridium kluyveri (strain NBRC 12016): hemC (B9DZL6)
- Clostridium novyi (strain NT): hemC (A0Q2B1)
- Clostridium perfringens (strain 13 / Type A): hemC (Q8XKG4)
- Clostridium perfringens (strain ATCC 13124 / DSM 756 / JCM 1290 / NCIMB 6125 / NCTC 8237 / Type A): hemC (Q0TQG4)
- Clostridium perfringens (strain SM101 / Type A): hemC (Q0ST16)
- Colwellia psychrerythraea (strain 34H / ATCC BAA-681) (Vibrio psychroerythus): hemC (Q48AW8)
- Corynebacterium aurimucosum (strain ATCC 700975 / DSM 44827 / CIP 107346 / CN-1) (Corynebacterium nigricans): hemC (C3PKG2)
- Corynebacterium diphtheriae (strain ATCC 700971 / NCTC 13129 / Biotype gravis): hemC (Q6NJK0)
- Corynebacterium efficiens (strain DSM 44549 / YS-314 / AJ 12310 / JCM 11189 / NBRC 100395): hemC (Q8FSF7)
- Corynebacterium glutamicum (strain ATCC 13032 / DSM 20300 / JCM 1318 / BCRC 11384 / CCUG 27702 / LMG 3730 / NBRC 12168 / NCIMB 10025 / NRRL B-2784 / 534): hemC (Q8NT90)
- Corynebacterium glutamicum (strain R): hemC (A4QB59)
- Coxiella burnetii (strain CbuG_Q212) (Coxiella burnetii (strain Q212)): hemC (B6J3T6)
- Coxiella burnetii (strain CbuK_Q154) (Coxiella burnetii (strain Q154)): hemC (B6J6K0)
- Coxiella burnetii (strain Dugway 5J108-111): hemC (A9KDC4)
- Coxiella burnetii (strain RSA 331 / Henzerling II): hemC (A9N910)
- Coxiella burnetii (strain RSA 493 / Nine Mile phase I): hemC (Q83A37)
- Cronobacter sakazakii (strain ATCC BAA-894) (Enterobacter sakazakii): hemC (A7MQJ1)
- Cutibacterium acnes (strain DSM 16379 / KPA171202) (Propionibacterium acnes): hemC (Q6AB05)
- Cytophaga hutchinsonii (strain ATCC 33406 / DSM 1761 / CIP 103989 / NBRC 15051 / NCIMB 9469 / D465): hemC (Q11XT5)
- Debaryomyces hansenii (strain ATCC 36239 / CBS 767 / BCRC 21394 / JCM 1990 / NBRC 0083 / IGC 2968) (Yeast) (Torulaspora hansenii): HEM3 (Q6BM23)
- Dechloromonas aromatica (strain RCB): hemC (Q479S8)
- Deinococcus deserti (strain DSM 17065 / CIP 109153 / LMG 22923 / VCD115): hemC (C1CYD9)
- Deinococcus geothermalis (strain DSM 11300 / CIP 105573 / AG-3a): hemC (Q1J288)
- Deinococcus radiodurans (strain ATCC 13939 / DSM 20539 / JCM 16871 / CCUG 27074 / LMG 4051 / NBRC 15346 / NCIMB 9279 / VKM B-1422 / R1): hemC (Q9RRY0)
- Desulfitobacterium hafniense (strain DSM 10664 / DCB-2): hemC (B8G2M2)
- Desulfitobacterium hafniense (strain Y51): hemC (Q24VC8)
- Desulforamulus reducens (strain ATCC BAA-1160 / DSM 100696 / MI-1) (Desulfotomaculum reducens): hemC (A4J6H7)
- Desulforudis audaxviator (strain MP104C): hemC (B1I4L8)
- Desulfosudis oleivorans (strain DSM 6200 / JCM 39069 / Hxd3) (Desulfococcus oleovorans): hemC (A8ZWG5)
- Dichelobacter nodosus (strain VCS1703A): hemC (A5EW83)
- Dickeya chrysanthemi (Pectobacterium chrysanthemi) (Erwinia chrysanthemi): hemC (P40129)
- Dictyostelium discoideum (Social amoeba): hemC (Q54P93)
- Ehrlichia canis (strain Jake): hemC (Q3YSA8)
- Ehrlichia chaffeensis (strain ATCC CRL-10679 / Arkansas): hemC (Q2GGC7)
- Enterobacter sp. (strain 638): hemC (A4WG12)
- Eremothecium gossypii (strain ATCC 10895 / CBS 109.51 / FGSC 9923 / NRRL Y-1056) (Yeast) (Ashbya gossypii): HEM3 (Q75DY0)
- Erwinia tasmaniensis (strain DSM 17950 / CFBP 7177 / CIP 109463 / NCPPB 4357 / Et1/99): hemC (B2VG55)
- Escherichia coli (strain 55989 / EAEC): hemC (B7L959)
- Escherichia coli (strain K12 / DH10B): hemC (B1XAH2)
- Escherichia coli (strain K12 / MC4100 / BW2952): hemC (C4ZZ69)
- Escherichia coli (strain K12): hemC (P06983)
- Escherichia coli (strain SE11): hemC (B6I4E0)
- Escherichia coli O157:H7: hemC (Q8XAP3)
- Escherichia coli O17:K52:H18 (strain UMN026 / ExPEC): hemC (B7NFA7)
- Escherichia coli O45:K1 (strain S88 / ExPEC): hemC (B7MH66)
- Escherichia coli O6:H1 (strain CFT073 / ATCC 700928 / UPEC): hemC (Q8FBP1)
- Escherichia coli O7:K1 (strain IAI39 / ExPEC): hemC (B7NTE0)
- Escherichia coli O8 (strain IAI1): hemC (B7M603)
- Escherichia coli O81 (strain ED1a): hemC (B7N295)
- Escherichia fergusonii (strain ATCC 35469 / DSM 13698 / CCUG 18766 / IAM 14443 / JCM 21226 / LMG 7866 / NBRC 102419 / NCTC 12128 / CDC 0568-73): hemC (B7LU53)
- Euglena gracilis: P13446
- Exiguobacterium artemiae (strain DSM 17290 / CCUG 55495 / CIP 109462 / JCM 13490 / 255-15) (Exiguobacterium sibiricum): hemC (B1YJV1)
- Exiguobacterium sp. (strain ATCC BAA-1283 / AT1b): hemC (C4L4J6)
- Francisella philomiragia subsp. philomiragia (strain ATCC 25017 / CCUG 19701 / FSC 153 / O#319-036): hemC (B0TW04)
- Francisella tularensis subsp. holarctica (strain FTNF002-00 / FTA): hemC (A7N9H6)
- Francisella tularensis subsp. holarctica (strain LVS): hemC (Q2A5R3)
- Francisella tularensis subsp. holarctica (strain OSU18): hemC (Q0BP15)
- Francisella tularensis subsp. mediasiatica (strain FSC147): hemC (B2SE34)
- Francisella tularensis subsp. novicida (strain ATCC 15482 / CCUG 33449 / U112): hemC (A0Q481)
- Francisella tularensis subsp. tularensis (strain FSC 198): hemC (Q14JI3)
- Francisella tularensis subsp. tularensis (strain SCHU S4 / Schu 4): hemC (Q5NI31)
- Francisella tularensis subsp. tularensis (strain WY96-3418): hemC (A4IZY4)
- Fusobacterium nucleatum subsp. nucleatum (strain ATCC 25586 / DSM 15643 / BCRC 10681 / CIP 101130 / JCM 8532 / KCTC 2640 / LMG 13131 / VPI 4355): hemC (Q8RFP5)
- Geobacillus kaustophilus (strain HTA426): hemC (Q5KWK6)
- Geobacillus sp. (strain WCH70): hemC (C5D5K7)
- Geobacillus thermodenitrificans (strain NG80-2): hemC (A4IRG5)
- Geobacter metallireducens (strain ATCC 53774 / DSM 7210 / GS-15): hemC (Q39QM7)
- Geobacter sp. (strain M21): hemC (C6DYY8)
- Geobacter sulfurreducens (strain ATCC 51573 / DSM 12127 / PCA): hemC (Q747I1)
- Geotalea daltonii (strain DSM 22248 / JCM 15807 / FRC-32) (Geobacter daltonii): hemC (B9M416)
- Geotalea uraniireducens (strain Rf4) (Geobacter uraniireducens): hemC (A5GCW2)
- Gloeobacter violaceus (strain ATCC 29082 / PCC 7421): hemC (Q7NGF7)
- Hahella chejuensis (strain KCTC 2396): hemC (Q2SQ70)
- Halalkalibacterium halodurans (strain ATCC BAA-125 / DSM 18197 / FERM 7344 / JCM 9153 / C-125) (Bacillus halodurans): hemC (Q9K8G0)
- Halobacterium salinarum (strain ATCC 700922 / JCM 11081 / NRC-1) (Halobacterium halobium): hemC (Q9HMY5)
- Halorhodospira halophila (strain DSM 244 / SL1) (Ectothiorhodospira halophila (strain DSM 244 / SL1)): hemC (A1WVT9)
- Hamiltonella defensa subsp. Acyrthosiphon pisum (strain 5AT): hemC (C4K4E3)
- Helicobacter acinonychis (strain Sheeba): hemC (Q17W61)
- Helicobacter hepaticus (strain ATCC 51449 / 3B1): hemC (Q7VFE9)
- Helicobacter pylori (strain ATCC 700392 / 26695) (Campylobacter pylori): hemC (P56140)
- Helicobacter pylori (strain DSM 105292 / G27): hemC (B5ZA04)
- Helicobacter pylori (strain HPAG1): hemC (Q1CUR5)
- Helicobacter pylori (strain J99 / ATCC 700824) (Campylobacter pylori J99): hemC (Q9ZMJ7)
- Helicobacter pylori (strain P12): hemC (B6JKG8)
- Helicobacter pylori (strain Shi470): hemC (B2US69)
- Histophilus somni (strain 129Pt) (Haemophilus somnus): hemC (Q0I178)
- Histophilus somni (strain 2336) (Haemophilus somnus): hemC (B0UWZ8)
- Homo sapiens (Human): HMBS (P08397)
- Hydrogenovibrio crunogenus (strain DSM 25203 / XCL-2) (Thiomicrospira crunogena): hemC (Q31JG5)
- Hyperthermus butylicus (strain DSM 5456 / JCM 9403 / PLM1-5): hemC (A2BL26)
- Hyphomonas neptunium (strain ATCC 15444): hemC (Q0BX92)
- Idiomarina loihiensis (strain ATCC BAA-735 / DSM 15497 / L2-TR): hemC (Q5QUS3)
- Ignicoccus hospitalis (strain KIN4/I / DSM 18386 / JCM 14125): hemC (A8AAB4)
- Klebsiella pneumoniae subsp. pneumoniae (strain ATCC 700721 / MGH 78578): hemC (A6TGI8)
- Klebsiella variicola (strain 342) (Klebsiella pneumoniae): hemC (B5XYL1)
- Kluyveromyces lactis (strain ATCC 8585 / CBS 2359 / DSM 70799 / NBRC 1267 / NRRL Y-1140 / WM37) (Yeast) (Candida sphaerica): HEM3 (Q6CT60)
- Koribacter versatilis (strain Ellin345): hemC (Q1INI6)
- Lachnospira eligens (strain ATCC 27750 / DSM 3376 / VPI C15-48 / C15-B4) (Eubacterium eligens): hemC (C4Z552)
- Laribacter hongkongensis (strain HLHK9): hemC (C1D679)
- Lawsonia intracellularis (strain PHE/MN1-00): hemC (Q1MPL2)
- Legionella pneumophila (strain Lens): hemC (Q5WT65)
- Legionella pneumophila (strain Paris): hemC (Q5X1F2)
- Legionella pneumophila subsp. pneumophila (strain Philadelphia 1 / ATCC 33152 / DSM 7513): hemC (Q5ZRY6)
- Leifsonia xyli subsp. xyli (strain CTCB07): hemC (Q6AHF1)
- Limosilactobacillus reuteri (strain DSM 20016) (Lactobacillus reuteri): hemC (A5VM67)
- Limosilactobacillus reuteri subsp. reuteri (strain JCM 1112) (Lactobacillus reuteri): hemC (B2G9H4)
- Listeria innocua serovar 6a (strain ATCC BAA-680 / CLIP 11262): hemC (Q92BF8)
- Listeria monocytogenes serotype 4a (strain HCC23): hemC (B8DHJ2)
- Listeria monocytogenes serotype 4b (strain CLIP80459): hemC (C1KVK3)
- Listeria monocytogenes serotype 4b (strain F2365): hemC (Q71ZB2)
- Listeria monocytogenes serovar 1/2a (strain ATCC BAA-679 / EGD-e): hemC (Q8Y6X5)
- Listeria welshimeri serovar 6b (strain ATCC 35897 / DSM 20650 / CCUG 15529 / CIP 8149 / NCTC 11857 / SLCC 5334 / V8): hemC (A0AJ05)
- Lysinibacillus sphaericus (strain C3-41): hemC (B1HVD6)
- Macrococcoides caseolyticum (strain JCSC5402) (Macrococcus caseolyticus): hemC (B9E743)
- Mannheimia succiniciproducens (strain KCTC 0769BP / MBEL55E): hemC (Q65VX7)
- Maridesulfovibrio salexigens (strain ATCC 14822 / DSM 2638 / NCIMB 8403 / VKM B-1763) (Desulfovibrio salexigens): hemC (C6BYB7)
- Marinobacter nauticus (strain ATCC 700491 / DSM 11845 / VT8) (Marinobacter aquaeolei): hemC (A1TXW9)
- Mesorhizobium japonicum (strain LMG 29417 / CECT 9101 / MAFF 303099) (Mesorhizobium loti (strain MAFF 303099)): hemC (Q98EI7)
- Metallosphaera sedula (strain ATCC 51363 / DSM 5348 / JCM 9185 / NBRC 15509 / TH2): hemC (A4YD92)
- Methanocaldococcus jannaschii (strain ATCC 43067 / DSM 2661 / JAL-1 / JCM 10045 / NBRC 100440) (Methanococcus jannaschii): hemC (Q57989)
- Methanocella arvoryzae (strain DSM 22066 / NBRC 105507 / MRE50): hemC (Q0W5T2)
- Methanococcoides burtonii (strain DSM 6242 / NBRC 107633 / OCM 468 / ACE-M): hemC (Q12WM8)
- Methanopyrus kandleri (strain AV19 / DSM 6324 / JCM 9639 / NBRC 100938): hemC (Q8TXC8)
- Methanosarcina acetivorans (strain ATCC 35395 / DSM 2834 / JCM 12185 / C2A): hemC (Q8TT56)
- Methanosarcina barkeri (strain Fusaro / DSM 804): hemC (Q46CH0)
- Methanosarcina mazei (strain ATCC BAA-159 / DSM 3647 / Goe1 / Go1 / JCM 11833 / OCM 88) (Methanosarcina frisia): hemC (Q8PW57)
- Methanothermobacter thermautotrophicus (strain ATCC 29096 / DSM 1053 / JCM 10044 / NBRC 100330 / Delta H) (Methanobacterium thermoautotrophicum): hemC (O26960)
- Methylobacillus flagellatus (strain ATCC 51484 / DSM 6875 / VKM B-1610 / KT): hemC (Q1GXA1)
- Methylococcus capsulatus (strain ATCC 33009 / NCIMB 11132 / Bath): hemC (Q602K3)
- Micrococcus luteus (strain ATCC 4698 / DSM 20030 / JCM 1464 / CCM 169 / CCUG 5858 / IAM 1056 / NBRC 3333 / NCIMB 9278 / NCTC 2665 / VKM Ac-2230) (Micrococcus lysodeikticus): hemC (C5CB88)
- Moorella thermoacetica (strain ATCC 39073 / JCM 9320): hemC (Q2RJ26)
- Mus musculus (Mouse): Hmbs (P22907)
- Mycobacterium avium (strain 104): hemC (A0QLI0)
- Mycobacterium bovis (strain ATCC BAA-935 / AF2122/97): hemC (P64337)
- Mycobacterium bovis (strain BCG / Pasteur 1173P2): hemC (A1KFY6)
- Mycobacterium bovis (strain BCG / Tokyo 172 / ATCC 35737 / TMC 1019): hemC (C1AKJ0)
- Mycobacterium leprae (strain TN): hemC (Q49808)
- Mycobacterium marinum (strain ATCC BAA-535 / M): hemC (B2HRJ2)
- Mycobacterium tuberculosis (strain ATCC 25177 / H37Ra): hemC (A5TZP0)
- Mycobacterium tuberculosis (strain ATCC 25618 / H37Rv): hemC (P9WMP3)
- Mycobacterium tuberculosis (strain CDC 1551 / Oshkosh): hemC (P9WMP2)
- Mycobacterium ulcerans (strain Agy99): hemC (A0PW29)
- Mycobacteroides abscessus (strain ATCC 19977 / DSM 44196 / CCUG 20993 / CIP 104536 / JCM 13569 / NCTC 13031 / TMC 1543 / L948) (Mycobacterium abscessus): hemC (B1MHI5)
- Mycolicibacterium gilvum (strain PYR-GCK) (Mycobacterium gilvum (strain PYR-GCK)): hemC (A4T340)
- Mycolicibacterium paratuberculosis (strain ATCC BAA-968 / K-10) (Mycobacterium paratuberculosis): hemC (Q73SS0)
- Mycolicibacterium vanbaalenii (strain DSM 7251 / JCM 13017 / BCRC 16820 / KCTC 9966 / NRRL B-24157 / PYR-1) (Mycobacterium vanbaalenii): hemC (A1T3D3)
- Myxococcus xanthus (strain DK1622): hemC (Q1D8Z8)
- Natranaerobius thermophilus (strain ATCC BAA-1301 / DSM 18059 / JW/NM-WN-LF): hemC (B2A1G7)
- Neisseria meningitidis serogroup A / serotype 4A (strain DSM 15465 / Z2491): hemC (Q9JVS4)
- Neisseria meningitidis serogroup B (strain ATCC BAA-335 / MC58): hemC (Q9K0P6)
- Neurospora crassa (strain ATCC 24698 / 74-OR23-1A / CBS 708.71 / DSM 1257 / FGSC 987): pda-1 (Q6MW51)
- Nitratidesulfovibrio vulgaris (strain ATCC 29579 / DSM 644 / CCUG 34227 / NCIMB 8303 / VKM B-1760 / Hildenborough) (Desulfovibrio vulgaris): hemC (Q72AV0)
- Nitratidesulfovibrio vulgaris (strain DP4) (Desulfovibrio vulgaris): hemC (A1VCX6)
- Nitratidesulfovibrio vulgaris (strain DSM 19637 / Miyazaki F) (Desulfovibrio vulgaris): hemC (B8DKW2)
- Nitratiruptor sp. (strain SB155-2): hemC (A6Q3S1)
- Nitrobacter hamburgensis (strain DSM 10229 / NCIMB 13809 / X14): hemC (Q1QQP5)
- Nitrobacter winogradskyi (strain ATCC 25391 / DSM 10237 / CIP 104748 / NCIMB 11846 / Nb-255): hemC (Q3SVF3)
- Nitrosomonas europaea (strain ATCC 19718 / CIP 103999 / KCTC 2705 / NBRC 14298): hemC (Q82WS2)
- Nitrosopumilus maritimus (strain SCM1): hemC (A9A1A1)
- Nocardia farcinica (strain IFM 10152): hemC (Q5YP70)
- Nostoc sp. (strain PCC 7120 / SAG 25.82 / UTEX 2576): hemC (Q8YVU6)
- Oceanobacillus iheyensis (strain DSM 14371 / CIP 107618 / JCM 11309 / KCTC 3954 / HTE831): hemC (Q8CXC0)
- Oleidesulfovibrio alaskensis (strain ATCC BAA-1058 / DSM 17464 / G20) (Desulfovibrio alaskensis): hemC (Q30Y29)
- Orientia tsutsugamushi (strain Boryong) (Rickettsia tsutsugamushi): hemC (A5CDH4)
- Orientia tsutsugamushi (strain Ikeda) (Rickettsia tsutsugamushi): hemC (B3CUP9)
- Oryza sativa subsp. japonica (Rice): HEMC (Q6H6D2)
- Paenibacillus macerans (Bacillus macerans): hemC (O69110)
- Paraburkholderia phymatum (strain DSM 17167 / CIP 108236 / LMG 21445 / STM815) (Burkholderia phymatum): hemC (B2JEN9)
- Paraburkholderia phytofirmans (strain DSM 17436 / LMG 22146 / PsJN) (Burkholderia phytofirmans): hemC (B2T1D1)
- Paracoccus denitrificans (strain Pd 1222): hemC (A1B853)
- Parasynechococcus marenigrum (strain WH8102): hemC (Q7U5C2)
- Pasteurella multocida (strain Pm70): hemC (Q9CK24)
- Pectobacterium atrosepticum (strain SCRI 1043 / ATCC BAA-672) (Erwinia carotovora subsp. atroseptica): hemC (Q6CZG3)
- Pectobacterium carotovorum subsp. carotovorum (strain PC1): hemC (C6DHC2)
- Pelobacter propionicus (strain DSM 2379 / NBRC 103807 / OttBd1): hemC (A1AUE7)
- Pelodictyon phaeoclathratiforme (strain DSM 5477 / BU-1): hemC (B4SFI2)
- Pelotomaculum thermopropionicum (strain DSM 13744 / JCM 10971 / SI): hemC (A5D3L5)
- Phenylobacterium zucineum (strain HLK1): hemC (B4RC21)
- Photorhabdus laumondii subsp. laumondii (strain DSM 15139 / CIP 105565 / TT01) (Photorhabdus luminescens subsp. laumondii): hemC (Q7MYN1)
- Picrophilus torridus (strain ATCC 700027 / DSM 9790 / JCM 10055 / NBRC 100828 / KAW 2/3): hemC (Q6L2G8)
- Pisum sativum (Garden pea) (Lathyrus oleraceus): HEMC (Q43082)
- Prochlorococcus marinus (strain AS9601): hemC (A2BPX7)
- Prochlorococcus marinus (strain MIT 9211): hemC (A9BEB6)
- Prochlorococcus marinus (strain MIT 9215): hemC (A8G3L1)
- Prochlorococcus marinus (strain MIT 9301): hemC (A3PBM0)
- Prochlorococcus marinus (strain MIT 9303): hemC (A2C7L8)
- Prochlorococcus marinus (strain MIT 9312): hemC (Q31C38)
- Prochlorococcus marinus (strain MIT 9313): hemC (Q7V697)
- Prochlorococcus marinus (strain MIT 9515): hemC (A2BVF7)
- Prochlorococcus marinus (strain NATL1A): hemC (A2C0V4)
- Prochlorococcus marinus (strain NATL2A): hemC (Q46GS7)
- Prochlorococcus marinus (strain SARG / CCMP1375 / SS120): hemC (Q7VD89)
- Prochlorococcus marinus subsp. pastoris (strain CCMP1986 / NIES-2087 / MED4): hemC (Q7V2I1)
- Prosthecochloris aestuarii (strain DSM 271 / SK 413): hemC (B4S922)
- Proteus mirabilis: hemC (Q59684)
- Proteus mirabilis (strain HI4320): hemC (B4F1X3)
- Pseudoalteromonas atlantica (strain T6c / ATCC BAA-1087): hemC (Q15Z15)
- Pseudomonas aeruginosa (strain ATCC 15692 / DSM 22644 / CIP 104116 / JCM 14847 / LMG 12228 / 1C / PRS 101 / PAO1): hemC (Q60169)
- Pseudomonas aeruginosa (strain LESB58): hemC (B7V5F0)
- Pseudomonas aeruginosa (strain UCBPP-PA14): hemC (Q02EA3)
- Pseudomonas entomophila (strain DSM 28517 / CCUG 61470 / CECT 7985 / L48): hemC (Q1I316)
- Pseudomonas fluorescens (strain ATCC BAA-477 / NRRL B-23932 / Pf-5): hemC (Q4K3X3)
- Pseudomonas fluorescens (strain Pf0-1): hemC (Q3K4T0)
- Pseudomonas fluorescens (strain SBW25): hemC (C3K424)
- Pseudomonas paraeruginosa (strain DSM 24068 / PA7) (Pseudomonas aeruginosa (strain PA7)): hemC (A6VE37)
- Pseudomonas putida (strain ATCC 47054 / DSM 6125 / CFBP 8728 / NCIMB 11950 / KT2440): hemC (Q88RE5)
- Pseudomonas putida (strain ATCC 700007 / DSM 6899 / JCM 31910 / BCRC 17059 / LMG 24140 / F1): hemC (A5VWX3)
- Pseudomonas putida (strain GB-1): hemC (B0KH05)
- Pseudomonas putida (strain W619): hemC (B1J1V2)
- Pseudomonas syringae pv. syringae (strain B728a): hemC (Q500N6)
- Pseudomonas syringae pv. tomato (strain ATCC BAA-871 / DC3000): hemC (Q88B91)
- Psychromonas ingrahamii (strain DSM 17664 / CCUG 51855 / 37): hemC (A1T0R0)
- Pyrobaculum aerophilum (strain ATCC 51768 / DSM 7523 / JCM 9630 / CIP 104966 / NBRC 100827 / IM2): hemC (Q8ZYW7)
- Pyrobaculum arsenaticum (strain DSM 13514 / JCM 11321 / PZ6): hemC (A4WN24)
- Pyrobaculum calidifontis (strain DSM 21063 / JCM 11548 / VA1): hemC (A3MWV7)
- Pyrobaculum islandicum (strain DSM 4184 / JCM 9189 / GEO3): hemC (A1RQK2)
- Pyrobaculum neutrophilum (strain DSM 2338 / JCM 9278 / NBRC 100436 / V24Sta) (Thermoproteus neutrophilus): hemC (B1YDP0)
- Ralstonia nicotianae (strain ATCC BAA-1114 / GMI1000) (Ralstonia solanacearum): hemC (Q8XWW3)
- Rattus norvegicus (Rat): Hmbs (P19356)
- Rhizobium meliloti (strain 1021) (Ensifer meliloti) (Sinorhizobium meliloti): hemC (Q92LH7)
- Rhodopirellula baltica (strain DSM 10527 / NCIMB 13988 / SH1): hemC (Q7UPN0)
- Rickettsia africae (strain ESF-5): hemC (C3PNS9)
- Rickettsia akari (strain Hartford): hemC (A8GNR5)
- Rickettsia bellii (strain OSU 85-389): hemC (A8GXC8)
- Rickettsia bellii (strain RML369-C): hemC (Q1RJN7)
- Rickettsia canadensis (strain McKiel): hemC (A8EYJ9)
- Rickettsia conorii (strain ATCC VR-613 / Malish 7): hemC (Q92HR5)
- Rickettsia felis (strain ATCC VR-1525 / URRWXCal2) (Rickettsia azadi): hemC (Q4ULA5)
- Rickettsia massiliae (strain Mtu5): hemC (A8F1Y8)
- Rickettsia peacockii (strain Rustic): hemC (C4K265)
- Rickettsia prowazekii (strain Madrid E): hemC (Q9ZD77)
- Rickettsia rickettsii (strain Iowa): hemC (B0BY00)
- Rickettsia rickettsii (strain Sheila Smith): hemC (A8GSI6)
- Rickettsia typhi (strain ATCC VR-144 / Wilmington): hemC (Q68WR3)
- Roseiflexus castenholzii (strain DSM 13941 / HLO8): hemC (A7NKU8)
- Roseiflexus sp. (strain RS-1): hemC (A5UU37)
- Rubrobacter xylanophilus (strain DSM 9941 / JCM 11954 / NBRC 16129 / PRD-1): hemC (Q1AUK3)
- Ruminiclostridium cellulolyticum (strain ATCC 35319 / DSM 5812 / JCM 6584 / H10) (Clostridium cellulolyticum): hemC (B8I0Q8)
- Ruminiclostridium josui (Clostridium josui): hemC (Q59293)
- Ruthia magnifica subsp. Calyptogena magnifica: hemC (A1AX51)
- Saccharolobus islandicus (strain L.S.2.15 / Lassen #1) (Sulfolobus islandicus): hemC (C3MJ21)
- Saccharolobus islandicus (strain M.14.25 / Kamchatka #1) (Sulfolobus islandicus): hemC (C3MYD9)
- Saccharolobus islandicus (strain M.16.27) (Sulfolobus islandicus): hemC (C3MZR8)
- Saccharolobus islandicus (strain M.16.4 / Kamchatka #3) (Sulfolobus islandicus): hemC (C4KIZ9)
- Saccharolobus islandicus (strain Y.G.57.14 / Yellowstone #1) (Sulfolobus islandicus): hemC (C3N841)
- Saccharolobus islandicus (strain Y.N.15.51 / Yellowstone #2) (Sulfolobus islandicus): hemC (C3NF70)
- Saccharolobus solfataricus (strain ATCC 35092 / DSM 1617 / JCM 11322 / P2) (Sulfolobus solfataricus): hemC (Q980U4)
- Saccharomyces cerevisiae (strain ATCC 204508 / S288c) (Baker's yeast): HEM3 (P28789)
- Salmonella arizonae (strain ATCC BAA-731 / CDC346-86 / RSK2980): hemC (A9MJ10)
- Salmonella dublin (strain CT_02021853): hemC (B5FN93)
- Salmonella paratyphi A (strain AKU_12601): hemC (B5BIU8)
- Salmonella paratyphi A (strain ATCC 9150 / SARB42): hemC (Q5PKL7)
- Salmonella paratyphi C (strain RKS4594): hemC (C0Q3B3)
- Salmonella schwarzengrund (strain CVM19633): hemC (B4TNV3)
- Salmonella typhi: hemC (P0A1Q9)
- Salmonella typhimurium (strain LT2 / SGSC1412 / ATCC 700720): hemC (P0A1Q8)
- Schizosaccharomyces pombe (strain 972 / ATCC 24843) (Fission yeast): hem3 (Q09899)
- Serratia proteamaculans (strain 568): hemC (A8G848)
- Shewanella baltica (strain OS155 / ATCC BAA-1091): hemC (A3D9Q4)
- Shewanella baltica (strain OS185): hemC (A6WTG0)
- Shewanella baltica (strain OS195): hemC (A9L5G0)
- Shewanella baltica (strain OS223): hemC (B8E879)
- Shewanella frigidimarina (strain NCIMB 400): hemC (Q088L3)
- Shewanella halifaxensis (strain HAW-EB4): hemC (B0TJ54)
- Shewanella oneidensis (strain ATCC 700550 / JCM 31522 / CIP 106686 / LMG 19005 / NCIMB 14063 / MR-1): hemC (Q8E9H0)
- Shewanella pealeana (strain ATCC 700345 / ANG-SQ1): hemC (A8GZG4)
- Shewanella putrefaciens (strain CN-32 / ATCC BAA-453): hemC (A4YBG2)
- Shewanella sediminis (strain HAW-EB3): hemC (A8G0W4)
- Shewanella sp. (strain ANA-3): hemC (A0KS60)
- Shewanella sp. (strain MR-4): hemC (Q0HN99)
- Shewanella sp. (strain MR-7): hemC (Q0HQI7)
- Shewanella sp. (strain W3-18-1): hemC (A1RPD7)
- Shewanella woodyi (strain ATCC 51908 / MS32): hemC (B1KQC6)
- Shigella flexneri: hemC (Q83PH4)
- Shouchella clausii (strain KSM-K16) (Alkalihalobacillus clausii): hemC (Q5WEP5)
- Sorangium cellulosum (strain So ce56) (Polyangium cellulosum (strain So ce56)): hemC (A9FDP9)
- Sphingopyxis alaskensis (strain DSM 13593 / LMG 18877 / RB2256) (Sphingomonas alaskensis): hemC (Q1GP41)
- Staphylococcus aureus (strain COL): hemC (Q5HFA2)
- Staphylococcus aureus (strain JH1): hemC (A6U2D8)
- Staphylococcus aureus (strain JH9): hemC (A5ITJ5)
- Staphylococcus aureus (strain MRSA252): hemC (Q6GG35)
- Staphylococcus aureus (strain MSSA476): hemC (Q6G8Q5)
- Staphylococcus aureus (strain MW2): hemC (Q8NW74)
- Staphylococcus aureus (strain Mu3 / ATCC 700698): hemC (A7X391)
- Staphylococcus aureus (strain Mu50 / ATCC 700699): hemC (P64340)
- Staphylococcus aureus (strain N315): hemC (P64341)
- Staphylococcus aureus (strain NCTC 8325 / PS 47): hemC (O34090)
- Staphylococcus aureus (strain Newman): hemC (A6QHK4)
- Staphylococcus aureus (strain USA300 / TCH1516): hemC (A8Z2J1)
- Staphylococcus aureus (strain USA300): hemC (Q2FG66)
- Staphylococcus aureus (strain bovine RF122 / ET3-1): hemC (Q2YTB9)
- Staphylococcus carnosus (strain TM300): hemC (B9DNE1)
- Staphylococcus epidermidis (strain ATCC 12228 / FDA PCI 1200): hemC (Q8CNY8)
- Staphylococcus epidermidis (strain ATCC 35984 / DSM 28319 / BCRC 17069 / CCUG 31568 / BM 3577 / RP62A): hemC (Q5HNN3)
- Staphylococcus haemolyticus (strain JCSC1435): hemC (Q4L709)
- Staphylococcus saprophyticus subsp. saprophyticus (strain ATCC 15305 / DSM 20229 / NCIMB 8711 / NCTC 7292 / S-41): hemC (Q49YA2)
- Stenotrophomonas maltophilia (strain K279a): hemC (B2FI06)
- Stenotrophomonas maltophilia (strain R551-3): hemC (B4SJT8)
- Streptococcus sanguinis (strain SK36): hemC (A3CL78)
- Streptomyces avermitilis (strain ATCC 31267 / DSM 46492 / JCM 5070 / NBRC 14893 / NCIMB 12804 / NRRL 8165 / MA-4680): hemC1 (Q82E76), hemC2 (Q82P95)
- Streptomyces coelicolor (strain ATCC BAA-471 / A3(2) / M145): hemC1 (Q9WX16), hemC2 (Q9KY00)
- Sulfurimonas denitrificans (strain ATCC 33889 / DSM 1251) (Thiomicrospira denitrificans (strain ATCC 33889 / DSM 1251)): hemC (Q30S90)
- Sulfurisphaera tokodaii (strain DSM 16993 / JCM 10545 / NBRC 100140 / 7) (Sulfolobus tokodaii): hemC (Q976H1)
- Sulfurovum sp. (strain NBC37-1): hemC (A6Q7Y4)
- Synechococcus elongatus (strain ATCC 33912 / PCC 7942 / FACHB-805) (Anacystis nidulans R2): hemC (Q31PM2)
- Synechococcus sp. (strain CC9311): hemC (Q0I8I3)
- Synechococcus sp. (strain CC9605): hemC (Q3ALS9)
- Synechococcus sp. (strain CC9902): hemC (Q3AWQ4)
- Synechococcus sp. (strain RCC307): hemC (A5GSE0)
- Synechocystis sp. (strain ATCC 27184 / PCC 6803 / Kazusa): hemC (P73660)
- Syntrophobacter fumaroxidans (strain DSM 10017 / MPOB): hemC (A0LN73)
- Syntrophomonas wolfei subsp. wolfei (strain DSM 2245B / Goettingen): hemC (Q0AZ43)
- Syntrophotalea carbinolica (strain DSM 2380 / NBRC 103641 / GraBd1) (Pelobacter carbinolicus): hemC (Q3A009)
- Syntrophus aciditrophicus (strain SB): hemC (Q2LQU2)
- Thermobifida fusca (strain YX): hemC (Q47LA7)
- Thermoplasma acidophilum (strain ATCC 25905 / DSM 1728 / JCM 9062 / NBRC 15155 / AMRC-C165): hemC (Q9HKM5)
- Thermoplasma volcanium (strain ATCC 51530 / DSM 4299 / JCM 9571 / NBRC 15438 / GSS1): hemC (Q97B26)
- Thermosynechococcus vestitus (strain NIES-2133 / IAM M-273 / BP-1): hemC (Q8DIE4)
- Thermus thermophilus (strain ATCC 27634 / DSM 579 / HB8): hemC (Q5SLE8)
- Thermus thermophilus (strain ATCC BAA-163 / DSM 7039 / HB27): hemC (Q72H57)
- Thioalkalivibrio sulfidiphilus (strain HL-EbGR7): hemC (B8GSU8)
- Thiobacillus denitrificans (strain ATCC 25259 / T1): hemC (Q3SFT5)
- Trichlorobacter lovleyi (strain ATCC BAA-1151 / DSM 17278 / SZ) (Geobacter lovleyi): hemC (B3E2H7)
- Vesicomyosocius okutanii subsp. Calyptogena okutanii (strain HA): hemC (A5CW34)
- Vibrio atlanticus (strain LGP32) (Vibrio splendidus (strain Mel32)): hemC (B7VMD9)
- Vibrio campbellii (strain ATCC BAA-1116): hemC (A7MXU9)
- Vibrio cholerae serotype O1 (strain ATCC 39315 / El Tor Inaba N16961): hemC (Q9KVM1)
- Vibrio parahaemolyticus serotype O3:K6 (strain RIMD 2210633): hemC (Q87KI9)
- Vibrio vulnificus (strain CMCP6): hemC (Q8DD85)
- Vibrio vulnificus (strain YJ016): hemC (Q7MQC7)
- Wolbachia sp. subsp. Drosophila simulans (strain wRi): hemC (C0R2M3)
- Wolinella succinogenes (strain ATCC 29543 / DSM 1740 / CCUG 13145 / JCM 31913 / LMG 7466 / NCTC 11488 / FDC 602W) (Vibrio succinogenes): hemC (Q7M8L2)
- Xanthomonas campestris pv. campestris (strain 8004): hemC (Q4UYZ4)
- Xanthomonas campestris pv. campestris (strain ATCC 33913 / DSM 3586 / NCPPB 528 / LMG 568 / P 25): hemC (Q8P536)
- Xanthomonas campestris pv. campestris (strain B100): hemC (B0RNI9)
- Xanthomonas citri pv. citri (strain 306): hemC (Q8PPR3)
- Xanthomonas euvesicatoria pv. vesicatoria (strain 85-10) (Xanthomonas campestris pv. vesicatoria): hemC (Q3BXV3)
- Xanthomonas oryzae pv. oryzae (strain KACC10331 / KXO85): hemC (Q5GVL2)
- Xanthomonas oryzae pv. oryzae (strain MAFF 311018): hemC (Q2NYU4)
- Xanthomonas oryzae pv. oryzae (strain PXO99A): hemC (B2SMV3)
- Xylella fastidiosa (strain 9a5c): hemC (Q9PCX7)
- Xylella fastidiosa (strain M12): hemC (B0U2W8)
- Xylella fastidiosa (strain M23): hemC (B2I5K8)
- Xylella fastidiosa (strain Temecula1 / ATCC 700964): hemC (Q87CC9)
- Yarrowia lipolytica (strain CLIB 122 / E 150) (Yeast) (Candida lipolytica): HEM3 (Q6C097)
- Yersinia enterocolitica serotype O:8 / biotype 1B (strain NCTC 13174 / 8081): hemC (A1JI86)
- Yersinia intermedia: hemC (P30527)
- Yersinia pestis: hemC (P46355)
- Yersinia pestis (strain Pestoides F): hemC (A4TRA8)
- Yersinia pestis bv. Antiqua (strain Angola): hemC (A9R8K0)
- Yersinia pestis bv. Antiqua (strain Antiqua): hemC (Q1CBN1)
- Yersinia pestis bv. Antiqua (strain Nepal516): hemC (Q1CNI3)
- Yersinia pseudotuberculosis serotype I (strain IP32953): hemC (Q66G00)
- Yersinia pseudotuberculosis serotype IB (strain PB1/+): hemC (B2K065)
- Yersinia pseudotuberculosis serotype O:1b (strain IP 31758): hemC (A7FD67)
- Yersinia pseudotuberculosis serotype O:3 (strain YPIII): hemC (B1JPE6)
